Category: TetraspaninL6;Unknown_function
Organism: Homo sapiens
Source: Almen2009, classes

Members (5):
TM4SF18, TM4SF19, TM4SF20, TM4SF4, TM4SF5